LDLRAD1: innate immunity interactions
Curated in InnateDB. Organism: Homo sapiens.

BNIP3 interacts with LDLRAD1 (physical association). two hybrid, PMID 25416956
BNIP3L interacts with LDLRAD1 (physical association). two hybrid, PMID 25416956